# Threonine synthase (THR4, YCR053W, UniProt P16120); also called TS

Organism: Saccharomyces cerevisiae S288C
EC: 4.2.3.1
General function: Involved in catalytic activity
Specific function: Catalyzes the gamma-elimination of phosphate from L- phosphohomoserine and the beta-addition of water to produce L- threonine

## Pathways
threonine metabolism (PW002401); Glycine, serine and threonine metabolism (ec00260); Vitamin B6 metabolism (ec00750)

## Reactions
O-Phosphohomoserine + water => phosphate + L-Threonine
water + O-Phospho-4-hydroxy-L-threonine => phosphate + 4-Hydroxy-L-threonine
water + O-Phosphohomoserine => phosphate + L-Threonine

## Metabolites
L-Threonine; O-Phosphohomoserine; O-Phospho-4-hydroxy-L-threonine; 4-Hydroxy-L-threonine; water; phosphate

## Gene Ontology
Function: binding; cofactor binding; pyridoxal phosphate binding; carbon-oxygen lyase activity; carbon-oxygen lyase activity, acting on phosphates; threonine synthase activity; catalytic activity; lyase activity
Process: cellular amino acid and derivative metabolic process; cellular amino acid metabolic process; aspartate family amino acid metabolic process; threonine metabolic process; threonine biosynthetic process; metabolic process; cellular metabolic process

## References
PMID 2408022, PMID 2204248, PMID 1574125, PMID 14562106, PMID 18407956